Automatic matches of the figure's words to Homo sapiens gene names (unchecked): CD38, BCR, GC, CD40, CD86, CD80, CD28, ICOS, CD4

Caption: Germinal centre–dependent development of alloreactive memory B cell responses. After exposure to an allo-antigen (mainly HLA), this antigen is homed into a secondary lymphoid organ. There, naïve B cells interact with this antigen, leading to B cell maturation and activation. At first, a rapid extra-follicular differentiation pathway leads to the generation of extra-follicular memory B cells and extra-follicular short-lived plasma cells. These cells classically do not undergo immunoglobulin class-switching and somatic hypermutation. Later, the naïve B cell can engage into a germinal centre–dependent maturation, with immunoglobulin somatic hypermutation and immunoglobulin class-switching, resulting in IgG-producing cells of high affinity for its target. This GC-dependant maturation leads to the generation of LLPCs and IgG-memory B cells
Paper: One tool, multiple gains: anti-CD38 therapy in antibody-mediated rejection. Raphaël Etiève, et al. Clin Kidney J. 2025 Dec;18(Suppl 2). PMC12699776, F1
Pathway figure: Germinal centre–dependent development of alloreactive memory B cell responses
